ITGA2: innate immunity interactions
Curated in InnateDB. Organism: Homo sapiens.

PLA2G4A forms a complex with ITGA2::ITGB3 (complex assembly; ITGA2 DNA). pull down, PMID 18840708
RECQL physically associates with ITGA2 promoter (physical association; ITGA2 DNA). chromatin immunoprecipitation assay, epithelial cell, breast adenocarcinoma cell line, PMID 24932474
TLN1 forms a complex with ITGA2::ITGB3 (complex assembly; ITGA2 DNA). pull down, PMID 18840708
TNC physically associates with ITGA2 (physical association; ITGA2 DNA). affinity chromatography technology, endothelial cell, umbilical vein, PMID 7693733